Text mining of the figure suggests these Homo sapiens genes: FADD, MYD88, CASP3, IRAK1, INHA, ACY1

Caption: The chemical structures, mechanism of drug release and signaling pathway of the MWCNTs conjugated with drugs.
Paper: An effective nano drug delivery and combination therapy for the treatment of Tuberculosis. Mojgan Sheikhpour, et al. Sci Rep. 2022;12:9591. PMC9185718, F5
Pathway figure: An effective nano drug delivery and combination therapy for the treatment of Tuberculosis
